Enzyme: WNK3 (WNK lysine deficient protein kinase 3)
Organism: Homo sapiens
Source: iPTMnet

Substrates (phosphorylation sites) (5):
- SLC12A1 (solute carrier family 12 member 1): T100 (neXtProt); T105 (neXtProt); PMID 16275913
- SLC12A2 (solute carrier family 12 member 2): T212 (neXtProt); T217 (neXtProt); PMID 16275911
- SLC12A6 (solute carrier family 12 member 6): S96 (SIGNOR); T1048 (SIGNOR); T991 (SIGNOR); PMID 24043619
- WNK1 (WNK lysine deficient protein kinase 1): S382 (neXtProt); S382 (SIGNOR); PMID 22032326
- WNK3 (WNK lysine deficient protein kinase 3): S308 (UniProt); PMID 33439774
